Activation of MMP-2 MMP-9
Key event 2167, AOP-Wiki

Level of organisation: Cellular
Upstream events: Activation of PPAR
Downstream events: increased，Vascular endothelial dysfunction

Part of:
- Demethylation of PPAR promotor leading to vascular disrupting effects (AOP 510, as key event)